Pathway: Viral protein interaction with cytokine and cytokine receptor
KEGG reference pathway map04061
Class: Environmental Information Processing > Signaling molecules and interaction

Viruses have evolved diverse mechanisms to evade detection and destruction by the immune system, including copying and repurposing host cytokine and cytokine receptor genes. Viral cytokines and cytokine receptors, together with a group of structurally unique, soluble, cytokine-binding or cytokine receptor-binding proteins, represent the three major molecular strategies for subversion and modulation of the host cytokine networks mainly in large DNA viruses. Viral cytokines and cytokine receptor homologs, including other binding proteins, may activate or inhibit cytokine signaling and possibly affect different aspects of immunity.

Interactions and regulation:
  Key: -> activation, -| inhibition, => induced expression, =| repressed expression, --- binding, -+- dissociation, ..> indirect effect, -/- lost interaction, ... state change.
  vCCI -| CCL3
  vCCI -| CCL7
  CCL5 group (CCL5, CCL3, CCL8, CCL9, CCL14, CCL16, CCL15_23, CCL13, CCL6, CCL7) -> CCR1
  CCL3 -> US28; HHV6-U12
  gG -> CCL26
  vTNFR2 -| CCL28
  gG -> CCL28
  CCL15_23 group (CCL5, CCL15_23, CCL13, CCL7, CCL6, CCL11, CCL24, CCL26, CCL27, CCL28) -> CCR3
  CCL26 -> US28
  CCL20 -> CCR6
  vCCL4a -> CCR6
  CCL1 -> CCR8
  CXCL1_2_3/CXCL5_6/IL8 -> CXCR1
  CXCL5_6 -| vGPCR
  CXCL1_2_3 -> vGPCR
  CXCL5_6 -> vGPCR
  IL8 -> vGPCR
  vTNFR2 -| CXCL12
  gG -> CXCL12
  K4 -| CXCR4
  CXCL12 -> CXCR4/CXCR7
  CXCL12 -| vGPCR
  IL10 -> the complex of IL10RB + IL10RA
  vIL10 -> the complex of IL10RB + IL10RA
  TNF -> TNFRSF1A; TNFRSF1B
  LTA -> TNFRSF1A; TNFRSF3; TNFRSF1B; TNFRSF14
  TNFSF14 -> TNFRSF3; TNFRSF14
  CCL7 -> US28
  K4 -| CCR1
  vCCL27 -| CCR1
  vCCL4a -> CCR1
  CCL28 -> US28
  K4 -> CCR3
  CCL17/CCL22/CCL5 -> CCR4
  CCL1 -| vGPCR
  CCL1 -> Poxvirus chemokine receptor 7L
  vCCL27 -| CCR8
  K6 -> CCR8
  CXCL1_2_3 group (CXCL1_2_3, CXCL5_6, IL8, PPBP) -> CXCR2
  vCCL27 -| CXCR1
  UL146 -> CXCR1
  vTNFR2 -| CXCL14
  vCCL27 -| CXCR4
  gp120 -> CXCR4
  IL6 -> IL6R
  vIL6 -> IL6R
  vTNFR2 -| TNF; LTA
  Alphapapillomavirus protein E6 -| TNFRSF1A
  TPV TNF binding protein 2L -| TNFRSF1A
  vCCI -| CCL2
  CCL8 group (CCL8, CCL13, CCL6, CCL7, CCL2, CCL27) -> CCR2
  CCL2 -> US28; HHV6-U12; HHV6-U51
  gG -> CCL22
  CCL17 -> HHV7-U12; HHV7-U51
  CCL22 -> HHV7-U12; HHV7-U51
  vTNFR2 -| CCL25
  gG -> CCL25
  K4 -> CCR8
  vCCL4a -> CCR8
  CCL25 -> CCR9/ACKR4
  PPBP -> vGPCR
  vCCL27 -| CXCR2
  UL146 -> CXCR2
  gG -> CXCL14
  IL2 -> the complex of IL2RG + IL2RB + IL2RA; the complex of IL2RG + IL2RB
  p12I -> the complex of IL2RG + IL2RB
  TPV TNF binding protein 2L -| TNFRSF1B
  gD -> TNFRSF14
  TNFSF10 -> TNFRSF10A_B; TNFRSF10C/TNFRSF10D
  vCCI -| CCL5
  K4 -| CCR2
  vCCL27 -| CCR2
  vCCL4b -> CCR2
  K4.1 -> CCR4
  vCCL4a -> CCR4
  CCL3 group (CCL3, CCL4, CCL5, CCL8) -> CCR5
  gG -> CCL18
  K4 -| CCR10
  CCL27/CCL28 -> CCR10
  PF4 group (PF4, CXCL9, CXCL10, CXCL11, CXCL13) -> CXCR3
  CXCL13 -> CXCR5
  PF4 -> vGPCR
  XCL/K22675 -> XCR1
  XCL -> HHV6-U51
  K4 -| XCR1
  K4.1 -> XCR1
  IL18/IL37 -> the complex of IL18RAP + IL18R1
  UL141 -| TNFRSF10A_B
  vCCI -| CCL11
  UL22A -| CCL5
  CCL5 -> US28; HHV6-U12; HHV6-U51
  CCL11 -> US28; HHV6-U51
  K4 -| CCR5
  vCCL27 -| CCR5
  K6 -> CCR5
  vCCL4a -> CCR5
  gp120 -> CCR5
  CCL19/CCL21 -> ACKR4/CCR7
  CCL19 -> HHV6-U51; HHV7-U12; HHV7-U51
  gG -> CXCL9; CXCL10
  gG -> CXCL11
  CXCL10 -| vGPCR
  CX3CL1 -> CX3CR1
  CX3CL1 -> US28
  IL19/IL20/IL24 -> the complex of IL20RB + IL20RA
  YLDV 134R protein -> IL20RA
  IL34 -> CSF1R
  CSF1 -> CSF1R
  vCCI -| CCL13
  CCL13 -> US28
  CCL4 -> US28; HHV6-U12
  CCL21 -> HHV7-U12; HHV7-U51
  vTNFR2 -| CXCL13
  gG -> CXCL13
  K4 -| CX3CR1
  UL146 -> CX3CR1
  IL20/IL24 -> the complex of IL20RB + IL22RA1
  YLDV 134R protein -> the complex of IL20RB + IL22RA1
  BARF1 -| CSF1

Orthologs on the map:
  tumor necrosis factor superfamily, member 2 (TNF, TNFA, K03156): human TNF
  tumor necrosis factor receptor superfamily member 1A (TNFRSF1A, TNFR1, K03158): human TNFRSF1A
  lymphotoxin beta receptor TNFR superfamily member 3 (TNFRSF3, LTBR, K03159): human LTBR
  C-X-C chemokine receptor type 1 (CXCR1, IL8RA, K04175): human CXCR1
  C-C chemokine receptor type 1 (CCR1, CD191, K04176): human CCR1
  C-C chemokine receptor type 2 (CCR2, CD192, K04177): human CCR2
  C-C chemokine receptor type 3 (CCR3, CD193, K04178): human CCR3
  C-C chemokine receptor type 4 (CCR4, CD194, K04179): human CCR4
  C-C chemokine receptor type 5 (CCR5, CD195, K04180): human CCR5
  C-C chemokine receptor type 6 (CCR6, CD196, K04181): human CCR6
  C-C chemokine receptor type 7 (CCR7, CD197, K04182): human CCR7
  C-C chemokine receptor type 8 (CCR8, CDw198, K04183): human CCR8
  C-C chemokine receptor type 9 (CCR9, CDw199, K04184): human CCR9
  C-C chemokine receptor type 10 (CCR10, K04185): human CCR10
  atypical chemokine receptor 4 (ACKR4, CCRL1, K04186): human ACKR4
  C-X-C chemokine receptor type 3 (CXCR3, GPR9, K04188): human CXCR3
  C-X-C chemokine receptor type 4 (CXCR4, CD184, K04189): human CXCR4
  C-X-C chemokine receptor type 5 (CXCR5, BLR1, K04190): human CXCR5
  CX3C chemokine receptor 1 (CX3CR1, K04192): human CX3CR1
  XC chemokine receptor 1 (XCR1, K04193): human XCR1
  C-X-C chemokine receptor type 7 (atypical chemokine receptor 3) (CXCR7, ACKR3, K04304): human ACKR3
  tumor necrosis factor ligand superfamily member 10 (TNFSF10, TRAIL, K04721): human TNFSF10
  tumor necrosis factor receptor superfamily member 10A/B (TNFRSF10A_B, TRAILR1_2, K04722): human TNFRSF10D, TNFRSF10C, TNFRSF10B, TNFRSF10A
  C-X-C chemokine receptor type 2 (CXCR2, IL8RB, K05050): human CXCR2
  interleukin 6 receptor (IL6R, CD126, K05055): human IL6R
  interleukin 6 signal transducer (IL6ST, GP130, K05060): human IL6ST
  interleukin 2 receptor alpha (IL2RA, CD25, K05068): human IL2RA
  interleukin 2 receptor beta (IL2RB, CD122, K05069): human IL2RB
  interleukin 2 receptor gamma (IL2RG, CD132, K05070): human IL2RG
  macrophage colony-stimulating factor 1 receptor (CSF1R, FMS, K05090) [EC 2.7.10.1]: human CSF1R
  interleukin 10 receptor alpha (IL10RA, CD210A, K05134): human IL10RA
  interleukin 10 receptor beta (IL10RB, CD210B, K05135): human IL10RB
  interleukin 20 receptor alpha (IL20RA, K05136): human IL20RA
  interleukin 20 receptor beta (IL20RB, K05137): human IL20RB
  interleukin 22 receptor alpha 1 (IL22RA1, K05138): human IL22RA1
  tumor necrosis factor receptor superfamily member 1B (TNFRSF1B, TNFR2, K05141): human TNFRSF1B
  tumor necrosis factor receptor superfamily member 14 (TNFRSF14, HVEM, K05152): human TNFRSF14
  interleukin 18 receptor 1 (IL18R1, IL1RRP, K05173): human IL18R1
  interleukin 18 receptor accessory protein (IL18RAP, ACPL, K05174): human IL18RAP
  interleukin 6 (IL6, K05405): human IL6
  platelet factor 4 (PF4, CXCL4, K05407): human PF4, PF4V1
  C-C motif chemokine 3 (CCL3, K05408): human 101060267, CCL3L3, CCL3, CCL3L1
  C-X-C motif chemokine 9 (CXCL9, K05416): human CXCL9
  interleukin 2 (IL2, K05429): human IL2
  interleukin 10 (IL10, CSIF, K05443): human IL10
  interleukin 19 (IL19, K05444): human IL24, IL19, IL20
  macrophage colony-stimulating factor 1 (CSF1, MCSF, K05453): human CSF1
  lymphotoxin alpha (TNF superfamily, member 1) (LTA, TNFB, K05468): human LTA
  tumor necrosis factor ligand superfamily member 14 (TNFSF14, LIGHT, K05477): human TNFSF14
  interleukin 18 (IL18, IL1F4, K05482): human IL18
  interleukin 37 (IL37, IL1F7, K05485): human IL37
  C-X-C motif chemokine 1/2/3 (CXCL1_2_3, GRO, K05505): human CXCL1, CXCL2, CXCL3
  C-X-C motif chemokine 5/6 (CXCL5_6, SCYB5_6, K05506): human CXCL6, CXCL5
  C motif chemokine (XCL, SCM1, K05507): human XCL1, XCL2
  C-X3-C motif chemokine 1 (CX3CL1, NTT, K05508): human CX3CL1
  C-C motif chemokine 7 (CCL7, K05509): human CCL7
  C-C motif chemokine 6 (CCL6, K05510)
  C-C motif chemokine 15/23 (CCL15_23, K05511): human CCL15, CCL23
  C-C motif chemokine 19 (CCL19, ELC, K05512): human CCL19
  C-C motif chemokine 28 (CCL28, K05513): human CCL28
  C-C motif chemokine 1 (CCL1, K05514): human 101060271, CCL26, CCL1, CCL14, CCL16, CCL17, CCL18, CCL22, CCL24
  platelet basic protein (PPBP, CXCL7, K10029): human PPBP
  interleukin 8 (IL8, CXCL8, K10030): human CXCL8
  C-X-C motif chemokine 12 (CXCL12, K10031): human CXCL12
  C-X-C motif chemokine 13 (CXCL13, K10032): human CXCL13
  C-X-C motif chemokine 14 (CXCL14, SCYB14, K10033): human CXCL14
  C-C motif chemokine 5 (CCL5, K12499): human CCL5
  C-X-C motif chemokine 10 (CXCL10, IP10, K12671): human CXCL10
  C-X-C motif chemokine 11 (CXCL11, I-TAC, K12672): human CXCL11
  C-C motif chemokine 4 (CCL4, K12964): human 101060278, CCL4L1, CCL4, CCL4L2
  C-C motif chemokine 25 (CCL25, K13072): human CCL25
  C-C motif chemokine 2 (CCL2, MCP1, K14624): human CCL2
  C-C motif chemokine 20 (CCL20, K14625): human CCL20
  C-C motif chemokine 21 (CCL21, SLC, K16062): human CCL21
  C-C motif chemokine 13 (CCL13, K16595): human CCL13
  C-C motif chemokine 8 (CCL8, K16596): human CCL8
  C-C motif chemokine 11 (CCL11, K16597): human CCL11
  C-C motif chemokine 27 (CCL27, K16598): human CCL27
  Simplexvirus envelope glycoprotein D (gD, K19264)
  HHV6 CCR2 chemokine agonist (vCCL4b, U83, K21040)
  HCMV chemokine vCXCL1 (UL146, K21046)
  Cytomegalovirus protein UL141 (UL141, K21049)
  C-C motif chemokine 17 (CCL17, K21083): human CCL17
  C-C motif chemokine 14 (CCL14, K21092): human CCL14
  C-C motif chemokine 16 (CCL16, K21093): human CCL16
  C-C motif chemokine 18 (CCL18, K21094): human CCL18
  C-C motif chemokine 22 (CCL22, K21095): human CCL22
  C-C motif chemokine 26 (CCL26, K21096): human CCL26
  C-C motif chemokine 24 (CCL24, K21097): human CCL24
  Herpesviridae/Poxviridae viral interleukin 10 (vIL10, K21533)
  Poxvirus tumor necrosis factor receptor II (vTNFR2, K21538)
  KSHV macrophage inflammatory protein 2 (K4, K21657)
  KSHV protein vCCL3 (K4.1, K21658)
  KSHV protein K6 (K6, K21659)
  KSHV G-protein coupled receptor (vGPCR, K21667)
  KSHV interleukin 6 (vIL6, K2, K21670)
  Alphapapillomavirus protein E6 (K21807)
  MOCV1 CC chemokine receptor antagonist (vCCL27, K22624)
  interleukin 34 (IL34, K22633): human IL34
  interleukin 20 (IL20, K22667): human IL20
  interleukin 24 (IL24, K22668): human IL24
  C-C motif chemokine 9 (CCL9, K22671)
  tumor necrosis factor receptor superfamily member 10C (TNFRSF10C, TRAILR3, K22701): human TNFRSF10C
  tumor necrosis factor receptor superfamily member 10D (TNFRSF10D, TRAILR4, K22702): human TNFRSF10D
  HCMV envelope protein US28 (US28, K22781)
  HCMV glycoprotein UL22A (UL22A, K22784)
  Lymphocryptovirus secreted protein BARF1 (BARF1, K22973)
  HTLV-1 accessory protein p12I (p12I, K23069)
  Poxvirus chemokine inhibitor (vCCI, K23381)
  Simplexvirus envelope glycoprotein G (gG, K23382)
  HHV6 CCRs chemokine agonist (vCCL4a, U83, K23392)
  YLDV 134R protein (K23426)
  Poxvirus chemokine receptor 7L (K23427)
  TPV TNF binding protein 2L (K23428)
  HHV6 CC-chemokine receptor U12 (HHV6-U12, K23431)
  HHV7 CC-chemokine receptor U12 (HHV7-U12, K23432)
  HHV6 G-protein coupled receptor homolog U51 (HHV6-U51, K23433)
  HHV7 G-protein coupled receptor homolog U51 (HHV7-U51, K23434)
  HIV envelope glycoprotein gp120 (gp120, K24266)

Network elements (human):
  HPV E6 to extrinsic apoptotic pathway (N00350)
  HCMV vIL10 to IL10-JAK-STAT signaling pathway (N00416)
  HCMV vCXCL to CXCR-GNB/G-PI3K-AKT signaling pathway (N00427)
  HCMV UL22A to CCR5-GNB/G-PLCB/G-PKC signaling pathway (N00429)
  HTLV-1 p12 to Jak-STAT signaling pathway (N00491)
  HSV gD to HVEM-NFKB signaling pathway (N00560)

References:
  Alcami A. Viral mimicry of cytokines, chemokines and their receptors. Nat Rev Immunol 3:36-50 (2003) doi:10.1038/nri980
  Pontejo SM and Murphy PM. Chemokines encoded by herpesviruses. J Leukoc Biol 102:1199-1217 (2017) doi:10.1189/jlb.4RU0417-145RR
  de Munnik SM et al. Modulation of cellular signaling by herpesvirus-encoded G protein-coupled receptors. Front Pharmacol 6:40 (2015) doi:10.3389/fphar.2015.00040
  Vischer HF et al. Herpesvirus-encoded GPCRs: neglected players in inflammatory and proliferative diseases? Nat Rev Drug Discov 13:123-39 (2014) doi:10.1038/nrd4189
  Smith CA et al. Poxvirus genomes encode a secreted, soluble protein that preferentially inhibits beta chemokine activity yet lacks sequence homology to known chemokine receptors. Virology 236:316-27 (1997) PMID:9325239
  Isegawa Y et al. Human herpesvirus 6 open reading frame U12 encodes a functional beta-chemokine receptor. J Virol 72:6104-12 (1998) PMID:9621074
  Damon I et al. Broad spectrum chemokine antagonistic activity of a human poxvirus chemokine homolog. Proc Natl Acad Sci U S A 95:6403-7 (1998) PMID:9600978
  Dewin DR et al. Identification and characterization of U83A viral chemokine, a broad and potent beta-chemokine agonist for human CCRs with unique selectivity and inhibition by spliced isoform. J Immunol 176:544-56 (2006) doi:10.4049/jimmunol.176.1.544
  Fitzsimons CP et al. Chemokine-directed trafficking of receptor stimulus to different g proteins: selective inducible and constitutive signaling by human herpesvirus 6-encoded chemokine receptor U51. Mol Pharmacol 69:888-98 (2006) doi:10.1124/mol.105.015222
  Wang D et al. Human cytomegalovirus encodes a highly specific RANTES decoy receptor. Proc Natl Acad Sci U S A 101:16642-7 (2004) doi:10.1073/pnas.0407233101
  Viejo-Borbolla A et al. Enhancement of chemokine function as an immunomodulatory strategy employed by human herpesviruses. PLoS Pathog 8:e1002497 (2012) doi:10.1371/journal.ppat.1002497
  Alejo A et al. A chemokine-binding domain in the tumor necrosis factor receptor from variola (smallpox) virus. Proc Natl Acad Sci U S A 103:5995-6000 (2006) doi:10.1073/pnas.0510462103
  Tadagaki K et al. Human herpesvirus 7 open reading frames U12 and U51 encode functional beta-chemokine receptors. J Virol 79:7068-76 (2005) doi:10.1128/JVI.79.11.7068-7076.2005
  Lee C et al. Macrophage activation through CCR5- and CXCR4-mediated gp120-elicited signaling pathways. J Leukoc Biol 74:676-82 (2003) doi:10.1189/jlb.0503206
  Najarro P et al. Yaba-like disease virus protein 7L is a cell-surface receptor for chemokine CCL1. J Gen Virol 84:3325-36 (2003) doi:10.1099/vir.0.19591-0
  Najarro P et al. Yaba-like disease virus chemokine receptor 7L, a CCR8 orthologue. J Gen Virol 87:809-16 (2006) doi:10.1099/vir.0.81427-0
  Catusse J et al. Immunomodulation by herpesvirus U51A chemokine receptor via CCL5 and FOG-2 down-regulation plus XCR1 and CCR7 mimicry in human leukocytes. Eur J Immunol 38:763-77 (2008) doi:10.1002/eji.200737618
  Liu Y et al. The EBV IL-10 homologue is a selective agonist with impaired binding to the IL-10 receptor. J Immunol 158:604-13 (1997) PMID:8992974
  Yoon SI et al. Same structure, different function crystal structure of the Epstein-Barr virus IL-10 bound to the soluble IL-10R1 chain. Structure 13:551-64 (2005) doi:10.1016/j.str.2005.01.016
  Kotenko SV et al. Human cytomegalovirus harbors its own unique IL-10 homolog (cmvIL-10). Proc Natl Acad Sci U S A 97:1695-700 (2000) doi:10.1073/pnas.97.4.1695
  Chang WL et al. Human cytomegalovirus-encoded interleukin-10 homolog inhibits maturation of dendritic cells and alters their functionality. J Virol 78:8720-31 (2004) doi:10.1128/JVI.78.16.8720-8731.2004
  Li H et al. Detection of direct binding of human herpesvirus 8-encoded interleukin-6 (vIL-6) to both gp130 and IL-6 receptor (IL-6R) and identification of amino acid residues of vIL-6 important for IL-6R-dependent and -independent signaling. J Virol 75:3325-34 (2001) doi:10.1128/JVI.75.7.3325-3334.2001
  Nicot C et al. HTLV-1 p12(I) protein enhances STAT5 activation and decreases the interleukin-2 requirement for proliferation of primary human peripheral blood mononuclear cells. Blood 98:823-9 (2001) doi:10.1182/blood.v98.3.823
  Xiang Y and Moss B. IL-18 binding and inhibition of interferon gamma induction by human poxvirus-encoded proteins. Proc Natl Acad Sci U S A 96:11537-42 (1999) doi:10.1073/pnas.96.20.11537
  Bartlett NW et al. A new member of the interleukin 10-related cytokine family encoded by a poxvirus. J Gen Virol 85:1401-12 (2004) doi:10.1099/vir.0.79980-0
  Strockbine LD et al. The Epstein-Barr virus BARF1 gene encodes a novel, soluble colony-stimulating factor-1 receptor. J Virol 72:4015-21 (1998) PMID:9557689
  Snow AL and Martinez OM. Epstein-Barr virus: evasive maneuvers in the development of PTLD. Am J Transplant 7:271-7 (2007) doi:10.1111/j.1600-6143.2006.01650.x
  Shim AH et al. Multipronged attenuation of macrophage-colony stimulating factor signaling by Epstein-Barr virus BARF1. Proc Natl Acad Sci U S A 109:12962-7 (2012) doi:10.1073/pnas.1205309109
  Filippova M et al. The human papillomavirus 16 E6 protein binds to tumor necrosis factor (TNF) R1 and protects cells from TNF-induced apoptosis. J Biol Chem 277:21730-9 (2002) doi:10.1074/jbc.M200113200
  Brunetti CR et al. A secreted high-affinity inhibitor of human TNF from Tanapox virus. Proc Natl Acad Sci U S A 100:4831-6 (2003) doi:10.1073/pnas.0737244100
  Sciortino MT et al. Involvement of gD/HVEM interaction in NF-kB-dependent inhibition of apoptosis by HSV-1 gD. Biochem Pharmacol 76:1522-32 (2008) doi:10.1016/j.bcp.2008.07.030
  Smith W et al. Human cytomegalovirus glycoprotein UL141 targets the TRAIL death receptors to thwart host innate antiviral defenses. Cell Host Microbe 13:324-35 (2013) doi:10.1016/j.chom.2013.02.003
  PubMed ids linked to this entry: 10500212, 10677520, 11238858, 11468184, 11934887, 12511874, 12676996, 12960231, 14645913, 15166422, 15280480, 15536129, 15837194, 15890946, 16332987, 16365449, 16528029, 16581912, 17229074, 18286574, 18723002, 22319442, 22826234, 23498957, 24445563, 25805993, 28848041, 9600978, 9621074, 8992974, 9325239, 9557689
